Interplay between SARS-CoV-2 and the type I interferon response
Interplay between SARS-CoV-2 and the type I interferon response. Margarida Sa Ribero, et al. PLoS Pathog. 2020 Jul;16(7):e1008737. PMC7390284, F1

ORF1a/1b encode a polyprotein, which is proteolytically processed into Nsp1–16, represented in blue. Structural proteins, including S, E, M, and N proteins are in green. Accessory proteins encoded at the 3′ end of the viral genome comprise ORF3a, 3b, 6, 7a, 7b, 8, 9b, 9c, and 10 and are colored in orange. Untranslated extremities of the genome (5′-UTR and 3′-UTR) are also represented. In red are depicted SARS-CoV-2 proteins that interfere with IFN induction pathway as well as their known or hypothetic target [, , ]. E, envelope; IFN, interferon; M, membrane; MAVS, mitochondrial antiviral-signaling protein; N, nucleocapsid; Nrdp1, neuregulin receptor degradation protein-1; Nsp, nonstructural protein; ORF, open reading frame; RNF41, ring finger protein 41; S, spike; SARS-CoV-2, severe acute respiratory syndrome coronavirus-2; TANK, TRAF family member-associated NF-κB activator; TBK1, TANK-binding kinase 1; Tom70, translocase of outer mitochondrial membrane 70; UTR, untranslated region.
